Schematic mechanism of AB oligomer-mediated aberrant PAK activation and translocation in Alzheimer disease pathogenesis
p21-activated Kinase-aberrant Activation and Translocation in Alzheimer Disease Pathogenesis. Qiu-Lan Ma, et al. J Biol Chem. 2008 May 16;283(20):14132-14143. PMC2376243, FIGURE 8

Schematic mechanism of Aβ oligomer-mediated aberrant PAK activation and translocation in Alzheimer disease pathogenesis. Both Ephrin B and NMDA receptors are rapidly down-regulated by Aβ oligomers () and also activate a Tiam1> Rac > PAK pathway that regulates dendritic spine stability and formation through control of actin dynamics, including suppression of the actin-severing protein cofilin reported to mediate oligomer-induced spine loss (, ). Tiam1 activation is also required for acute Aβ aggregate-induced Rac activation and translocation () that we show accompanies PAK translocation. Tiam1 activation can be achieved by phosphorylation from elevated calcium acting through CaMKII, but PAK is eventually inhibited by calcium-induced calpain activation of Cdk5 (). PAK could also be activated through direct interaction with candidate Aβ receptors (X), for example, the amyloid precursor protein () or indirectly via Src/Fyn activation of Tiam1. Although the Aβ receptors are not clearly established, Aβ-mediated in vivo synaptotoxicity and in vitro LTP deficits are both Fyn kinase-(, ) and NMDA receptor-dependent (, ). The Src family kinase Fyn is also physically associated with at least two candidate Aβ receptors (X), notably integrin receptors (, ) and α7-nicotinic receptors (), suggesting they could activate Fyn to mediate deranged downstream Rac/PAK translocation and signaling caused by Aβ oligomers, which we find blocked by the anti-oligomer drug curcumin. This hypothetical scheme is supported by our data showing that the Src/Fyn inhibitor PP2 blocks the Rac/PAK translocation and loss of dendritic spine F-actin.

Possible Homo sapiens genes, matched automatically to the figure's text: TIAM1, FYN, CDK5
